Nac regulon (part 3 of 6)
Escherichia coli K-12 MG1655, RegulonDB 14.5

Nac, "Nitrogen assimilation control," regulates, without a coeffector, genes involved in nitrogen metabolism under nitrogen-limiting conditions . The genes regulated by Nac are transcribed by RNA polymerase σ70. These genes are coupled to the nitrogen regulatory (Ntr) system, which is σ54 dependent, through Nac, whose transcription is activated by NtrC . Using DNA microarray analyses, it was shown that Nac could affect the expression of 25 genes . This transcriptional regulator is negatively autoregulated and is expressed under nitrogen-limiting conditions . Nac belongs to the LysR family and features a helix-turn-helix motif located close to the N terminus .

Encoded by: nac
Also called: Nac
Active forms: Nac
Regulator type: transcription factor
Targets: 556 genes (162 activated, 366 repressed, 28 both)
Site symmetry: inverted-repeat
Sequences: binding site in capitals, flanks in lower case

Regulated transcription units and genes:
- elfG: elfG, putative fimbrial-like adhesin protein
    repressor, site gctaatagcgGCATAATTGATGATGATggctcgctct at -149.0 from the first gene; strong evidence (automated inference based on sequence pattern discovery; high-throughput chip-seq evidence; high-throughput rna-seq evidence; chip-seq evidence used in manual assertion). PMID 28061857
- emrK: emrK, tripartite efflux pump membrane fusion protein EmrK
    repressor, site cattcaattcATAAATTTCATCTATGAgaaatgagag at -25.0 from the first gene; strong evidence (automated inference based on sequence pattern discovery; high-throughput chip-seq evidence; high-throughput rna-seq evidence; chip-seq evidence used in manual assertion). PMID 28061857
- eutS: eutS, putative ethanolamine catabolic microcompartment shell protein EutS
    activator, site gctgcaatatATTAGTAAAGCTTATTActgagtttgc at -225.0 from the first gene; strong evidence (automated inference based on sequence pattern discovery; high-throughput chip-seq evidence; high-throughput rna-seq evidence; chip-seq evidence used in manual assertion). PMID 28061857
- evgA: evgA, DNA-binding transcriptional activator EvgA
    repressor, site ctctcatttcTCATAGATGAAATTTATgaattgaatg at -391.0 from the first gene; strong evidence (automated inference based on sequence pattern discovery; high-throughput chip-seq evidence; high-throughput rna-seq evidence; chip-seq evidence used in manual assertion). PMID 28061857
- exuT: exuT, hexuronate transporter
    repressor, site tctcaacgagTGAGCTAGCTTGCTTATggtgcgatgc at -453.0 from the first gene; strong evidence (automated inference based on sequence pattern discovery; high-throughput chip-seq evidence; high-throughput rna-seq evidence; chip-seq evidence used in manual assertion). PMID 28061857
- fdoG: fdoG, formate dehydrogenase O subunit α
    repressor, site tcacgccgccATAACTCAATTTGACGAacacctgtga at -255.0 from the first gene; strong evidence (automated inference based on sequence pattern discovery; high-throughput chip-seq evidence; high-throughput rna-seq evidence; chip-seq evidence used in manual assertion). PMID 28061857
- feaB: feaB, phenylacetaldehyde dehydrogenase
    repressor, site actgggtaaaTAATAAGGAAAAGTGATgacagagccg at -7.0 from the first gene; strong evidence (automated inference based on sequence pattern discovery; high-throughput chip-seq evidence; high-throughput rna-seq evidence; chip-seq evidence used in manual assertion). PMID 28061857
- feaR: feaR, DNA-binding transcriptional activator FeaR
    repressor, site cggctctgtcATCACTTTTCCTTATTAtttacccagt at -229.0 from the first gene; strong evidence (automated inference based on sequence pattern discovery; high-throughput chip-seq evidence; high-throughput rna-seq evidence; chip-seq evidence used in manual assertion). PMID 28061857
- fepE: fepE, polysaccharide co-polymerase family protein FepE
    repressor, site agtacctgcgTTCATCACCTTATGTGAtggaccaatt at 373.0 from the first gene; strong evidence (automated inference based on sequence pattern discovery; high-throughput chip-seq evidence; high-throughput rna-seq evidence; chip-seq evidence used in manual assertion). PMID 28061857
- fhuF: fhuF, ferric-siderophore reductase FhuF
    repressor, site atcccttgctATCGGGTAAACCTATCGctatgattag at -51.0 from the first gene; strong evidence (automated inference based on sequence pattern discovery; high-throughput chip-seq evidence; high-throughput rna-seq evidence; chip-seq evidence used in manual assertion). PMID 28061857
- fliC: fliC, flagellar filament structural protein
    repressor, site tttacgtttaATTGTTTTTTTTAATAGcgggaataag at -181.0 from the first gene; strong evidence (automated inference based on sequence pattern discovery; high-throughput chip-seq evidence; high-throughput rna-seq evidence; chip-seq evidence used in manual assertion). PMID 28061857
- fliD: fliD, flagellar filament capping protein
    repressor, site cttattcccgCTATTAAAAAAAACAATtaaacgtaaa at -85.0 from the first gene; strong evidence (automated inference based on sequence pattern discovery; high-throughput chip-seq evidence; high-throughput rna-seq evidence; chip-seq evidence used in manual assertion). PMID 28061857
- ftnB: ftnB, putative ferritin-like protein
    activator, site tgaaatgtaaAAATATATAAACTTGATgatttaagca at -182.0 from the first gene; strong evidence (automated inference based on sequence pattern discovery; high-throughput chip-seq evidence; high-throughput rna-seq evidence; chip-seq evidence used in manual assertion). PMID 28061857
- fucA: fucA, L-fuculose-phosphate aldolase
    repressor, site cggagtcgcaTATTGTCTTTATTGATGgcaacggtaa at 169.0 from the first gene; strong evidence (automated inference based on sequence pattern discovery; high-throughput chip-seq evidence; high-throughput rna-seq evidence; chip-seq evidence used in manual assertion). PMID 28061857
- gadE: gadE, DNA-binding transcriptional activator GadE
    activator, site aaacacttgcCCCATAAGAATTCACAAttatgttttt at 330.0 from the first gene; strong evidence (automated inference based on sequence pattern discovery; high-throughput chip-seq evidence; high-throughput rna-seq evidence; chip-seq evidence used in manual assertion). PMID 28061857
- gadX: gadX, DNA-binding transcriptional dual regulator GadX
    repressor, site ttgataagatATATGTTATATGAATGTttattaaatg at -249.0 from the first gene; strong evidence (automated inference based on sequence pattern discovery; high-throughput chip-seq evidence; high-throughput rna-seq evidence; chip-seq evidence used in manual assertion). PMID 28061857
- gatA: gatA, galactitol-specific PTS enzyme IIA component
    repressor, site gctgtgcggaATAAGGACGGTATATGActaacctgtt at -5.0 from the first gene; strong evidence (automated inference based on sequence pattern discovery; high-throughput chip-seq evidence; chip-exo evidence used in manual assertion; high-throughput rna-seq evidence; chip-seq evidence used in manual assertion). PMID 28061857, 36685725
- gcvT: gcvT, aminomethyltransferase
    repressor, site ttttttaaccATAAGCTAATGTGATGAtcaattttac at -165.0 from the first gene; strong evidence (automated inference based on sequence pattern discovery; high-throughput chip-seq evidence; high-throughput rna-seq evidence; chip-seq evidence used in manual assertion). PMID 28061857
- glcA: glcA, glycolate/lactate:H+ symporter GlcA
    activator, site ccaaacggctATACCGAACCGTTATTAcacgcctggc at -399.0 from the first gene; strong evidence (automated inference based on sequence pattern discovery; high-throughput chip-seq evidence; high-throughput rna-seq evidence; chip-seq evidence used in manual assertion). PMID 28061857
- glpK: glpK, glycerol kinase
    repressor, site ccggcaagccTATCTATAACGCCATTGtctggcagtg at 298.0 from the first gene; strong evidence (automated inference based on sequence pattern discovery; high-throughput chip-seq evidence; high-throughput rna-seq evidence; chip-seq evidence used in manual assertion). PMID 28061857
- gltA: gltA, citrate synthase
    repressor, site ggtatttcacCTAAGATTAACTTATGTaacagtgtgg at -274.0 from the first gene; strong evidence (automated inference based on sequence pattern discovery; high-throughput chip-seq evidence; high-throughput rna-seq evidence; chip-seq evidence used in manual assertion). PMID 28061857
- gltF: gltF, periplasmic protein GltF
    activator, site cgacacatccTATATTGAAAAAGCTTAtgatactctc at 344.0 from the first gene; strong evidence (automated inference based on sequence pattern discovery; high-throughput chip-seq evidence; high-throughput rna-seq evidence; chip-seq evidence used in manual assertion). PMID 28061857
- glxK: glxK, glycerate 2-kinase 2
    repressor, site tttagccagcAAATAACGTTTACCGCTcgcaatattt at -210.0 from the first gene; strong evidence (automated inference based on sequence pattern discovery; high-throughput chip-seq evidence; high-throughput rna-seq evidence; chip-seq evidence used in manual assertion). PMID 28061857
- gmk: gmk, guanylate kinase
    activator, site ccgcgccgtgTATAATAAGCTCGTATGtaggctttat at -46.0 from the first gene; strong evidence (automated inference based on sequence pattern discovery; high-throughput chip-seq evidence; high-throughput rna-seq evidence; chip-seq evidence used in manual assertion). PMID 28061857
- gor: gor, glutathione reductase (NADPH)
    repressor, site ctatatcgacCGTATTCATACTTCCTAtgaaaacgtg at 287.0 from the first gene; strong evidence (automated inference based on sequence pattern discovery; high-throughput chip-seq evidence; high-throughput rna-seq evidence; chip-seq evidence used in manual assertion). PMID 28061857
- groS: groS, cochaperonin GroES
    activator, site atggtagcacAATCAGATTCGCTTATGacggcgatga at -207.0 from the first gene; strong evidence (automated inference based on sequence pattern discovery; high-throughput chip-seq evidence; high-throughput rna-seq evidence; chip-seq evidence used in manual assertion). PMID 28061857
- gspG: gspG, type II secretion system major pseudopilin GspG
    repressor, site ctcaatgattAATTAAGGAAAGCATATgcgcgcaacg at -7.0 from the first gene; strong evidence (automated inference based on sequence pattern discovery; high-throughput chip-seq evidence; high-throughput rna-seq evidence; chip-seq evidence used in manual assertion). PMID 28061857
- gspH: gspH, type II secretion system minor pseudopilin GspH
    repressor, site ctcaatgattAATTAAGGAAAGCATATgcgcgcaacg at -452.0 from the first gene; strong evidence (automated inference based on sequence pattern discovery; high-throughput chip-seq evidence; high-throughput rna-seq evidence; chip-seq evidence used in manual assertion). PMID 28061857
- gspM: gspM, type II secretion system protein GspM
    activator, site cggcacaggtAACATACGGTATTGTTAttgaagacct at 376.0 from the first gene; strong evidence (automated inference based on sequence pattern discovery; high-throughput chip-seq evidence; high-throughput rna-seq evidence; chip-seq evidence used in manual assertion). PMID 28061857
- gspO: gspO, type II secretion system prepilin peptidase
    activator, site cggcacaggtAACATACGGTATTGTTAttgaagacct at -85.0 from the first gene; strong evidence (automated inference based on sequence pattern discovery; high-throughput chip-seq evidence; high-throughput rna-seq evidence; chip-seq evidence used in manual assertion). PMID 28061857
- gudX: gudX, glucarate dehydratase-related protein
    repressor, site cgtcacgccaATCGCAATTGGTTATATcgttggcacg at -143.0 from the first gene; strong evidence (automated inference based on sequence pattern discovery; high-throughput chip-seq evidence; high-throughput rna-seq evidence; chip-seq evidence used in manual assertion). PMID 28061857
- hcaE: hcaE, putative 3-phenylpropionate/cinnamate dioxygenase subunit α
    activator, site ctgagacgaaACATCGGTAATACTTTTggcagtaaat at -461.0 from the first gene; strong evidence (automated inference based on sequence pattern discovery; high-throughput chip-seq evidence; high-throughput rna-seq evidence; chip-seq evidence used in manual assertion). PMID 28061857
- hcaR: hcaR, DNA-binding transcriptional dual regulator HcaR
    activator, site atttactgccAAAAGTATTACCGATGTttcgtctcag at 325.0 from the first gene; strong evidence (automated inference based on sequence pattern discovery; high-throughput chip-seq evidence; high-throughput rna-seq evidence; chip-seq evidence used in manual assertion). PMID 28061857
- hchA: hchA, protein/nucleic acid deglycase 1
    repressor, site atagtgcatgAAATAAGCTTTTTCTCTaccaatccgg at -313.0 from the first gene; strong evidence (automated inference based on sequence pattern discovery; high-throughput chip-seq evidence; high-throughput rna-seq evidence; chip-seq evidence used in manual assertion). PMID 28061857
- hemB: hemB, porphobilinogen synthase
    repressor, site aacacaaaccAGATAAATATCCTATGAatatgcaaca at -258.0 from the first gene; strong evidence (automated inference based on sequence pattern discovery; high-throughput chip-seq evidence; high-throughput rna-seq evidence; chip-seq evidence used in manual assertion). PMID 28061857
- hemH: hemH, ferrochelatase
    repressor, site tcaatctgcgCTATTCCTTTTTCTGATttgacctctc at -89.0 from the first gene; strong evidence (automated inference based on sequence pattern discovery; high-throughput chip-seq evidence; high-throughput rna-seq evidence; chip-seq evidence used in manual assertion). PMID 28061857
- hemN: hemN, coproporphyrinogen III dehydrogenase
    repressor, site atcccgttctGCCATAAGCTTTGTTACttctgcggtt at 192.0 from the first gene; strong evidence (automated inference based on sequence pattern discovery; high-throughput chip-seq evidence; high-throughput rna-seq evidence; chip-seq evidence used in manual assertion). PMID 28061857
- hfq: hfq, RNA-binding protein Hfq
    repressor, site acaaataagcATATAAGGAAAAGAGAGaatggctaag at -10.0 from the first gene; strong evidence (automated inference based on sequence pattern discovery; high-throughput chip-seq evidence; high-throughput rna-seq evidence; chip-seq evidence used in manual assertion). PMID 28061857
- hofC: hofC, inner membrane protein HofC
    repressor, site tcgaacagggCATTGCTTTTTCCAATGccttattacc at 328.0 from the first gene; strong evidence (automated inference based on sequence pattern discovery; high-throughput chip-seq evidence; high-throughput rna-seq evidence; chip-seq evidence used in manual assertion). PMID 28061857
- holE: holE, DNA polymerase III subunit θ
    repressor, site tacgagcccaAACTTAAATAAAACTTAtacagagtta at 228.0 from the first gene; strong evidence (automated inference based on sequence pattern discovery; high-throughput chip-seq evidence; high-throughput rna-seq evidence; chip-seq evidence used in manual assertion). PMID 28061857
- htpG: htpG, chaperone protein HtpG
    repressor, site ttgccgggcgTCATAAGATTCGTTTTTaagcaaacga at -120.0 from the first gene; strong evidence (automated inference based on sequence pattern discovery; high-throughput chip-seq evidence; high-throughput rna-seq evidence; chip-seq evidence used in manual assertion). PMID 28061857
- htpX: htpX, protease HtpX
    repressor, site cgcgtaacccATACGATGTGGGTATCGcatattgcgt at -47.0 from the first gene; strong evidence (automated inference based on sequence pattern discovery; high-throughput chip-seq evidence; high-throughput rna-seq evidence; chip-seq evidence used in manual assertion). PMID 28061857
- htrE: htrE, putative fimbrial usher protein HtrE
    repressor, site tcgcacacgtATAAAACTTTTCTATCGcccggatgga at -344.0 from the first gene; strong evidence (automated inference based on sequence pattern discovery; high-throughput chip-seq evidence; high-throughput rna-seq evidence; chip-seq evidence used in manual assertion). PMID 28061857
- hupA: hupA, DNA-binding protein HU-α
    activator, site ataaacacatTGTAAGGATAACTTATGaacaagactc at -6.0 from the first gene; strong evidence (automated inference based on sequence pattern discovery; high-throughput chip-seq evidence; high-throughput rna-seq evidence; chip-seq evidence used in manual assertion). PMID 28061857
- iaaA: iaaA, isoaspartyl dipeptidase proenzyme
    activator, site tgcggaggcaAAATCGAATTTGCCTATtatgtcagaa at -174.0 from the first gene; strong evidence (automated inference based on sequence pattern discovery; high-throughput chip-seq evidence; high-throughput rna-seq evidence; chip-seq evidence used in manual assertion). PMID 28061857
- ibpA: ibpA, small heat shock protein IbpA
    activator, site ctaacaacacATTTCTTATCATAATAAattcatctgt at -309.0 from the first gene; strong evidence (automated inference based on sequence pattern discovery; high-throughput chip-seq evidence; high-throughput rna-seq evidence; chip-seq evidence used in manual assertion). PMID 28061857
- icd: icd, isocitrate dehydrogenase
    activator, site tttttgcatgGTATTTTCAGAGATTATgaattgccgc at -192.0 from the first gene; strong evidence (automated inference based on sequence pattern discovery; high-throughput chip-seq evidence; high-throughput rna-seq evidence; chip-seq evidence used in manual assertion). PMID 28061857
- ileY: ileY, tRNA-Ile(CAU)
    activator, site aaagccagagTATTATCATTTATTATAccccttcatt at 342.0 from the first gene; strong evidence (automated inference based on sequence pattern discovery; high-throughput chip-seq evidence; high-throughput rna-seq evidence; chip-seq evidence used in manual assertion). PMID 28061857
- ilvL: ilvL, ilvXGMEDA operon leader peptide
    activator, site atatcttgtaCTATTTACAAAACCTATggtaactctt at -56.0 from the first gene; strong evidence (automated inference based on sequence pattern discovery; high-throughput chip-seq evidence; high-throughput rna-seq evidence; chip-seq evidence used in manual assertion). PMID 28061857
- ilvN: ilvN, acetohydroxy acid synthase I subunit IlvN
    repressor, site tggagcagatGATAAGCCAAATCGATAagctggaaga at 202.0 from the first gene; strong evidence (automated inference based on sequence pattern discovery; high-throughput chip-seq evidence; high-throughput rna-seq evidence; chip-seq evidence used in manual assertion). PMID 28061857
- insK: insK, IS150 conserved protein InsB
    activator, site cgttaaaaagCGTATTAGTGAGATTTAtcacgagaat at 143.0 from the first gene; strong evidence (automated inference based on sequence pattern discovery; high-throughput chip-seq evidence; high-throughput rna-seq evidence; chip-seq evidence used in manual assertion). PMID 28061857
- intD: intD, DLP12 prophage; putative integrase
    repressor, site attttgagggTATAAGGCTTAAAGATAtctcggaggc at 283.0 from the first gene; strong evidence (automated inference based on sequence pattern discovery; high-throughput chip-seq evidence; high-throughput rna-seq evidence; chip-seq evidence used in manual assertion). PMID 28061857
- iraP: iraP, anti-adaptor protein IraP
    repressor, site gaatatatttCATAACTTTTATTTATAataaaggttg at -201.0 from the first gene; strong evidence (automated inference based on sequence pattern discovery; high-throughput chip-seq evidence; high-throughput rna-seq evidence; chip-seq evidence used in manual assertion). PMID 28061857
- ispD: ispD, 2-C-methyl-D-erythritol 4-phosphate cytidylyltransferase
    repressor, site tcgtcattgcCATAAGTCCTGGCGATAgccgttttgc at 178.0 from the first gene; strong evidence (automated inference based on sequence pattern discovery; high-throughput chip-seq evidence; high-throughput rna-seq evidence; chip-seq evidence used in manual assertion). PMID 28061857
- katG: katG, catalase/hydroperoxidase HPI
    repressor, site ggatatgaagCTAAAACCCTTTTTTATaaagcatttg at -187.0 from the first gene; strong evidence (automated inference based on sequence pattern discovery; high-throughput chip-seq evidence; high-throughput rna-seq evidence; chip-seq evidence used in manual assertion). PMID 28061857
- kbaY: kbaY, tagatose-1,6-bisphosphate aldolase 1
    activator, site tccgtggcagGCATAAGAGGATCGCATtatgagcatt at -10.0 from the first gene; strong evidence (automated inference based on sequence pattern discovery; high-throughput chip-seq evidence; high-throughput rna-seq evidence; chip-seq evidence used in manual assertion). PMID 28061857
- kbl: kbl, 2-amino-3-ketobutyrate CoA ligase
    repressor, site gtcgcgacctATAAGTTTGGGTAATATgtgctggaat at -41.0 from the first gene; strong evidence (automated inference based on sequence pattern discovery; high-throughput chip-seq evidence; high-throughput rna-seq evidence; chip-seq evidence used in manual assertion). PMID 28061857
- kdsA: kdsA, 3-deoxy-D-manno-octulosonate 8-phosphate synthase
    repressor, site cgttaagcgaACATATGCTGGACGTATggttaaaggg at -391.0 from the first gene; strong evidence (automated inference based on sequence pattern discovery; high-throughput chip-seq evidence; high-throughput rna-seq evidence; chip-seq evidence used in manual assertion). PMID 28061857
- lepA: lepA, 30S ribosomal subunit biogenesis factor LepA
    activator, site ttaaggcacaATAATCATACTTTATGAagaatatacg at -5.0 from the first gene; strong evidence (automated inference based on sequence pattern discovery; high-throughput chip-seq evidence; high-throughput rna-seq evidence; chip-seq evidence used in manual assertion). PMID 28061857
- lepB: lepB, signal peptidase I
    repressor, site taaaaacgtaCTGGCTAAATGTTATGGcggcgatatc at -160.0 from the first gene; strong evidence (automated inference based on sequence pattern discovery; high-throughput chip-seq evidence; high-throughput rna-seq evidence; chip-seq evidence used in manual assertion). PMID 28061857
- leuL: leuL, leu operon leader peptide
    activator, site tgcttatttaATAATTAATTTATATATttaatgcatt at -369.0 from the first gene; strong evidence (automated inference based on sequence pattern discovery; high-throughput chip-seq evidence; chip-exo evidence used in manual assertion; high-throughput rna-seq evidence; chip-seq evidence used in manual assertion). PMID 28061857, 36685725
- leuO: leuO, DNA-binding transcriptional dual regulator LeuO
    repressor, site aatgcattaaATATATAAATTAATTATtaaataagca at -291.0 from the first gene; strong evidence (automated inference based on sequence pattern discovery; high-throughput chip-seq evidence; chip-exo evidence used in manual assertion; high-throughput rna-seq evidence; chip-seq evidence used in manual assertion). PMID 28061857, 36685725
- leuU: leuU, tRNA-Leu(GAG)
    repressor, site aagctcttttAGTAGTTTTCCTTATTGtggcaattgg at -322.0 from the first gene; strong evidence (automated inference based on sequence pattern discovery; high-throughput chip-seq evidence; high-throughput rna-seq evidence; chip-seq evidence used in manual assertion). PMID 28061857
- livH: livH, branched chain amino acid/phenylalanine ABC transporter membrane subunit LivH
    activator, site ggtggtggggCATAGCGAAAACTTCTCtgcctctatt at 440.0 from the first gene; strong evidence (automated inference based on sequence pattern discovery; high-throughput chip-seq evidence; high-throughput rna-seq evidence; chip-seq evidence used in manual assertion). PMID 28061857
- livK: livK, L-leucine/L-phenylalanine ABC transporter periplasmic binding protein
    repressor, site gtcttggtcgCTAAATTTTTCTAATCGaatgatggtc at -450.0 from the first gene; strong evidence (automated inference based on sequence pattern discovery; high-throughput chip-seq evidence; high-throughput rna-seq evidence; chip-seq evidence used in manual assertion). PMID 28061857
- livM: livM, branched chain amino acid/phenylalanine ABC transporter membrane subunit LivM
    repressor, site ggtggtggggCATAGCGAAAACTTCTCtgcctctatt at -483.0 from the first gene; strong evidence (automated inference based on sequence pattern discovery; high-throughput chip-seq evidence; high-throughput rna-seq evidence; chip-seq evidence used in manual assertion). PMID 28061857
- lpxH: lpxH, UDP-2,3-diacylglucosamine diphosphatase
    repressor, site aggacgtgccAAAAGAAGACGTTATCAttgaaagcgt at -37.0 from the first gene; strong evidence (automated inference based on sequence pattern discovery; high-throughput chip-seq evidence; high-throughput rna-seq evidence; chip-seq evidence used in manual assertion). PMID 28061857
- lrp: lrp, DNA-binding transcriptional dual regulator Lrp
    repressor, site atttcccgctTTATAAGCCGATTAAATgatgaataaa at -373.0 from the first gene; strong evidence (automated inference based on sequence pattern discovery; high-throughput chip-seq evidence; high-throughput rna-seq evidence; chip-seq evidence used in manual assertion). PMID 28061857
- lysA: lysA, diaminopimelate decarboxylase
    activator, site ccggtaatccATATCATTTTTGCATAGactcgacata at -86.0 from the first gene; strong evidence (automated inference based on sequence pattern discovery; high-throughput chip-seq evidence; high-throughput rna-seq evidence; chip-seq evidence used in manual assertion). PMID 28061857
- lysP: lysP, lysine:H+ symporter
    repressor, site tttaagatggATAGCATTTTTGTATGGtttccgaaac at -5.0 from the first gene; strong evidence (automated inference based on sequence pattern discovery; high-throughput chip-seq evidence; high-throughput rna-seq evidence; chip-seq evidence used in manual assertion). PMID 28061857
- lysR: lysR, DNA-binding transcriptional dual regulator LysR
    repressor, site tatgtcgagtCTATGCAAAAATGATATggattaccgg at -36.0 from the first gene; strong evidence (automated inference based on sequence pattern discovery; high-throughput chip-seq evidence; high-throughput rna-seq evidence; chip-seq evidence used in manual assertion). PMID 28061857
- lysU: lysU, lysyl-tRNA synthetase
    repressor, site ctttcagtttATAACACTAACAAATCGagattaataa at -184.0 from the first gene; strong evidence (automated inference based on sequence pattern discovery; high-throughput chip-seq evidence; high-throughput rna-seq evidence; chip-seq evidence used in manual assertion). PMID 28061857
- macA: macA, ABC-type tripartite efflux pump membrane fusion protein
    repressor, site ggcatatggaGTATTCAGAAAATTTATgaaaaagcgg at -7.0 from the first gene; strong evidence (automated inference based on sequence pattern discovery; high-throughput chip-seq evidence; high-throughput rna-seq evidence; chip-seq evidence used in manual assertion). PMID 28061857
- malI: malI, DNA-binding transcriptional repressor MalI
    repressor, site cgacggatggCAGAAGAAAAAGCTATCccggtgattt at 426.0 from the first gene; strong evidence (automated inference based on sequence pattern discovery; high-throughput chip-seq evidence; high-throughput rna-seq evidence; chip-seq evidence used in manual assertion). PMID 28061857
- malY: malY, negative regulator of MalT activity/cystathionine β-lyase
    repressor, site tactgtccagGCATAAGGATAAGATATgttcgatttt at -7.0 from the first gene; strong evidence (automated inference based on sequence pattern discovery; high-throughput chip-seq evidence; high-throughput rna-seq evidence; chip-seq evidence used in manual assertion). PMID 28061857
- map: map, methionine aminopeptidase
    activator, site cgctgatggaCAGAATTAATGGCTATCtcaatcaaga at 0.0 from the first gene; strong evidence (automated inference based on sequence pattern discovery; high-throughput chip-seq evidence; high-throughput rna-seq evidence; chip-seq evidence used in manual assertion). PMID 28061857
- marR: marR, DNA-binding transcriptional repressor MarR
    activator, site atcggtcaatTCATTCATTTGACTTATacttgcctgg at -63.0 from the first gene; strong evidence (automated inference based on sequence pattern discovery; high-throughput chip-seq evidence; high-throughput rna-seq evidence; chip-seq evidence used in manual assertion). PMID 28061857
- mcbA: mcbA, DUF1471 domain-containing protein McbA
    repressor, site ttatgcatgtCATTGATTTGTCTTATTttgtaaaaat at -128.0 from the first gene; strong evidence (automated inference based on sequence pattern discovery; high-throughput chip-seq evidence; high-throughput rna-seq evidence; chip-seq evidence used in manual assertion). PMID 28061857
- mcrB: mcrB, Type IV methyl-directed restriction enzyme EcoKMcrB subunit|mcrB-S
    repressor, site tggcttatggTATAAGCGACACGAATGaaccacatgc at 250.0 from the first gene; strong evidence (automated inference based on sequence pattern discovery; high-throughput chip-seq evidence; high-throughput rna-seq evidence; chip-seq evidence used in manual assertion). PMID 28061857
- mdtE: mdtE, multidrug efflux pump membrane fusion protein MdtE
    activator, site cgaattgcccGGTAGAACCGTTCCTTAtgaagttgcc at 167.0 from the first gene; strong evidence (automated inference based on sequence pattern discovery; high-throughput chip-seq evidence; high-throughput rna-seq evidence; chip-seq evidence used in manual assertion). PMID 28061857
- metE: metE, cobalamin-independent homocysteine transmethylase
    activator, site aattcaaaatCCATAGGATTTACATATaattagagga at -26.0 from the first gene; strong evidence (automated inference based on sequence pattern discovery; high-throughput chip-seq evidence; high-throughput rna-seq evidence; chip-seq evidence used in manual assertion). PMID 28061857
- metR: metR, DNA-binding transcriptional dual regulator MetR
    repressor, site tcctctaattATATGTAAATCCTATGGattttgaatt at -211.0 from the first gene; strong evidence (automated inference based on sequence pattern discovery; high-throughput chip-seq evidence; high-throughput rna-seq evidence; chip-seq evidence used in manual assertion). PMID 28061857
- metY: metY, tRNA-initiator Met(CAU)
    repressor, site ttgaagatccCATCACCGTTGCTTATAacctggaagt at 491.0 from the first gene; strong evidence (automated inference based on sequence pattern discovery; high-throughput chip-seq evidence; high-throughput rna-seq evidence; chip-seq evidence used in manual assertion). PMID 28061857
- mglA: mglA, D-galactose/methyl-galactoside ABC transporter ATP binding subunit
    repressor, site tcgaaatcgcCAAAGCGTTTTCCTATAacgcgaaaat at 490.0 from the first gene; strong evidence (automated inference based on sequence pattern discovery; high-throughput chip-seq evidence; high-throughput rna-seq evidence; chip-seq evidence used in manual assertion). PMID 28061857
- mglB: mglB, D-galactose/methyl-galactoside ABC transporter periplasmic binding protein
    repressor, site agataccatgAATAAGAAGGTGTTAACcctgtctgct at 11.0 from the first gene; strong evidence (automated inference based on sequence pattern discovery; high-throughput chip-seq evidence; high-throughput rna-seq evidence; chip-seq evidence used in manual assertion). PMID 28061857
- micC: micC, small regulatory RNA MicC
    activator, site cgaagataatACATACAAAATAAAAATtatactttta at -44.0 from the first gene; strong evidence (automated inference based on sequence pattern discovery; high-throughput chip-seq evidence; high-throughput rna-seq evidence; chip-seq evidence used in manual assertion). PMID 28061857
- mntH: mntH, Mn(2+):H(+) symporter
    repressor, site gtgatctgtcATACATTTCTGCTATGTtgtgtatgga at -202.0 from the first gene; strong evidence (automated inference based on sequence pattern discovery; high-throughput chip-seq evidence; high-throughput rna-seq evidence; chip-seq evidence used in manual assertion). PMID 28061857
- mobA: mobA, molybdenum cofactor guanylyltransferase
    repressor, site aaagaggcgaTATCGGTGAATCTGATGacgacgataa at 3.0 from the first gene; strong evidence (automated inference based on sequence pattern discovery; high-throughput chip-seq evidence; high-throughput rna-seq evidence; chip-seq evidence used in manual assertion). PMID 28061857
- moeA: moeA, molybdopterin molybdotransferase
    activator, site ttctgacataATAGGCAAATTCGATTTtgcctccgca at -30.0 from the first gene; strong evidence (automated inference based on sequence pattern discovery; high-throughput chip-seq evidence; high-throughput rna-seq evidence; chip-seq evidence used in manual assertion). PMID 28061857
- mreC: mreC, cell shape determining protein MreC
    repressor, site tgatacgagaATACGCATAACTTATGAagccaatttt at -5.0 from the first gene; strong evidence (automated inference based on sequence pattern discovery; high-throughput chip-seq evidence; high-throughput rna-seq evidence; chip-seq evidence used in manual assertion). PMID 28061857
- mscL: mscL, large conductance mechanosensitive channel
    repressor, site aaatggcttaACATTTGTTAGACTTATggttgtcggc at -36.0 from the first gene; strong evidence (automated inference based on sequence pattern discovery; high-throughput chip-seq evidence; high-throughput rna-seq evidence; chip-seq evidence used in manual assertion). PMID 28061857
- msrA: msrA, methionine sulfoxide reductase A
    activator, site cttacacagcATAACTGTCGGATATAGcgcacatttt at -219.0 from the first gene; strong evidence (automated inference based on sequence pattern discovery; high-throughput chip-seq evidence; high-throughput rna-seq evidence; chip-seq evidence used in manual assertion). PMID 28061857
- nadC: nadC, quinolinate phosphoribosyltransferase (decarboxylating)
    repressor, site tcagagtagcATGTTTCTACCTTATGAttcgttagct at -34.0 from the first gene; strong evidence (automated inference based on sequence pattern discovery; high-throughput chip-seq evidence; high-throughput rna-seq evidence; chip-seq evidence used in manual assertion). PMID 28061857
- nadD: nadD, nicotinate-nucleotide adenylyltransferase
    repressor, site gcgttgtttgATAAGCATCGGGTATGGcagaaccgcc at -205.0 from the first gene; strong evidence (automated inference based on sequence pattern discovery; high-throughput chip-seq evidence; high-throughput rna-seq evidence; chip-seq evidence used in manual assertion). PMID 28061857
- nanA: nanA, N-acetylneuraminate lyase
    repressor, site agatcgcattATAAGCTTTCTGTATGGggtgttgctt at -86.0 from the first gene; strong evidence (automated inference based on sequence pattern discovery; high-throughput chip-seq evidence; chip-exo evidence used in manual assertion; high-throughput rna-seq evidence; chip-seq evidence used in manual assertion). PMID 28061857, 36685725
    activator, site agatcgcattATAAGCTTTCTGTATGGggtgttgctt at -86.0 from the first gene; strong evidence (automated inference based on sequence pattern discovery; high-throughput chip-seq evidence; chip-exo evidence used in manual assertion; high-throughput rna-seq evidence; chip-seq evidence used in manual assertion). PMID 28061857, 36685725
- nanK: nanK, N-acetylmannosamine kinase
    activator, site ctgaaacgccAGAAGAGCCGGATCTGGcgctggtgaa at -190.0 from the first gene; strong evidence (automated inference based on sequence pattern discovery; high-throughput chip-seq evidence; high-throughput rna-seq evidence; chip-seq evidence used in manual assertion). PMID 28061857
